# Itga9-Itgb1-Thbs1 complex
Organism: Mus musculus
Source: CORUM 5.0

Subunits:
1. Itga9
2. Itgb1
3. Thbs1